Automatic matches of the figure's words to Homo sapiens gene names (unchecked): MTOR, IL6, CD44

Caption: The molecular connection between the mTOR signaling pathway and polyploid giant cancer cells: (A) The interplay between polyploidy, senescence and mTOR signaling. B The interplay between polyploidy, stem cells and mTOR signaling
Paper: Polyploidy and mTOR signaling: a possible molecular link. Debopriya Choudhury, et al. Cell Commun Signal. 2024;22(NA). PMC10976710, F4
Pathway figure: Molecular connection between the mTOR signaling pathway and polyploid giant cancer cells: (A) The interplay between polyploidy, senescence and mTOR signaling
